GART (Homo sapiens): relations recorded in PathBank
These relations were computed from reaction records, so a cited paper may support only one of the underlying steps.

GART catalyses a step that follows the step catalysed by MTHFD1 [PMID 1881876, 12450384]; MTHFD1L [PMID 12450384, 16171773]; MTHFD2; SHMT1 [PMID 627563, 2147474, 2183217, 3110140, 6795186, 8505317 and 4 more].
GART catalyses a step that precedes the step catalysed by DHFR; FPGS [PMID 1409616, 2147474, 8662720, 11381136, 12450384, 18388293]; FTCD [PMID 2147474, 7901203, 10773664, 11381136, 12450384, 12815595 and 1 more]; MTHFD1 [PMID 1881876, 12450384]; MTHFD1L [PMID 12450384, 16171773].